# Sterility, Postpartum
Organism: Homo sapiens
Source: DisGeNet, disease

Members (28):
ADIPOR1, ADIPOR2, AR, BMAL1, CACNA2D2, CCN2, CEBPA, CEBPB, CYP17A1, CYP19A1, DHFR, ESR1, ESR2, FSHB, LEP, LEPR, LHB, LIF, MAPK1, MAPK3, MTHFR, NR1I2, NR2F2, NR5A2, PAPPA, PRL, SMO, TP53